Ortholog: tRNA (guanine10-N2)-methyltransferase
KEGG ortholog K15430
Symbol: TRM11, TRMT11
EC: 2.1.1.214

Functional classification:
* KEGG Orthology (KO) > Brite Hierarchies > Protein families: genetic information processing > Transfer RNA biogenesis
* Enzymes > 2. Transferases > 2.1  Transferring one-carbon groups > 2.1.1  Methyltransferases > 2.1.1.214  tRNA (guanine10-N2)-methyltransferase
* Transfer RNA biogenesis > Eukaryotic type > tRNA modification factors > Methyltransferases

Genes in model organisms:
* Homo sapiens (human): TRMT11
* Mus musculus (house mouse): Trmt11
* Drosophila melanogaster (fruit fly): CG1074
* Caenorhabditis elegans (nematode): Y71F9AL.1
* Saccharomyces cerevisiae (budding yeast): TRM11
* Arabidopsis thaliana (thale cress): TRM11
* Rattus norvegicus (rat): Trmt11
* Danio rerio (zebrafish): trmt11
* Schizosaccharomyces pombe (fission yeast): trm11
* Oryza sativa japonica (Japanese rice): 4329664

Cross-references:
* COG: COG1041

References:
* Purushothaman SK et al. Trm11p and Trm112p are both required for the formation of 2-methylguanosine at position 10 in yeast tRNA. Mol Cell Biol 25:4359-70 (2005) doi:10.1128/MCB.25.11.4359-4370.2005
